# C1y-C8x:C1x-*:C1y+O2x-C8y+O2x; C1y-C8y:*-*:C1y+C5x+C8y-C8x+C8y+C8y; C8y-C8x:C1x-*:C8y+C8y-C8y+C8y; C8y-C8x:O2x-*:C8x+C8y-C8x+C8y; O2a-O1a:C1a-*:C8y-C8y; O2x-O1a:C1y-*:C8y-C8y
KEGG reaction class RC01879 (atom-type changes at the reaction centre, the different atoms and the matched atoms)

Substrate-product pairs:
  Calycosin / Rotenone

Reactions:
  Calycosin <=> Rotenone (R07744)

Pathways:
  Isoflavonoid biosynthesis (rn00943)
  Biosynthesis of secondary metabolites (rn01110)
